Organism: Homo sapiens

Ligands in cell-cell communication lists:
IL20RA (Interleukin-20 receptor subunit alpha): listed by Cellinker (via LIANA)

Receptor: LYPD6
Protein name: Ly6/PLAUR domain-containing protein 6